A lipid-related gene of Homo sapiens (LIPID MAPS Proteome Database).

EC Number: 2.4.1.-
Summary: This gene encodes a member of the beta-1,3-N-acetylglucosaminyltransferase protein family. The encoded enzyme is involved in the biosynthesis of poly-N-acetyllactosamine chains and prefers lacto-N-neotetraose as a substrate. It is a type II transmembrane protein. [provided by RefSeq, Jul 2008]
Function: Has a beta-1,3-N-acetylglucosaminyltransferase activity for type 2 oligosaccharides.
Pathway: Protein modification; protein glycosylation.
Similarity: Belongs to the glycosyltransferase 31 family.
Subcellular Location: Golgi apparatus membrane ; Single-pass type II membrane protein .
Tissue Specificity: Mainly expressed in brain tissues such as whole brain, hippocampus, amygdala, cerebellum and caudate nucleus. Also expressed in colon, esophagus and kidney.
Reactome pathways: Glycosaminoglycan metabolism; Keratan sulfate biosynthesis; Keratan sulfate/keratin metabolism; O-linked glycosylation
GO function: galactosyltransferase activity (IEA)
GO process: carbohydrate metabolic process (TAS); cellular protein metabolic process (TAS); glycosaminoglycan metabolic process (TAS); keratan sulfate biosynthetic process (TAS); keratan sulfate metabolic process (TAS); O-glycan processing (TAS); post-translational protein modification (TAS); small molecule metabolic process (TAS)
GO component: Golgi membrane (TAS); integral component of membrane (IEA)
Domains: Glycosyl transferase, family 31

Name of this entry: B3GNT4, UDP-GlcNAc:betaGal beta-1,3-N-acetylglucosaminyltransferase 4 (Homo sapiens).